stemmadenine O-acetyltransferase
EC 2.3.1.323
Class: Transferases > Acyltransferases > Transferring groups other than aminoacyl groups
Systematic name: acetyl-CoA:stemmadenine O-acetyltransferase
Also called: SAT (gene name)

Reaction:
acetyl-CoA + stemmadenine = CoA + stemmadenine acetate

Reactions in KEGG:
Stemmadenine + Acetyl-CoA <=> Stemmadenine acetate + CoA (R13343)

Substrates:
acetyl-CoA; stemmadenine

Products:
CoA; stemmadenine acetate

Pathways:
Indole alkaloid biosynthesis (map00901)
Metabolic pathways (map01100)
Biosynthesis of secondary metabolites (map01110)

Comment:
The enzyme, characterized from the plant Catharanthus roseus (Madagascar periwinkle), participates in a pathway that leads to the production of a number of monoterpene alkaloids, as well as the bisindole alkaloids vinblastine and vincristine, which are used as anticancer drugs.

Orthologs:
stemmadenine O-acetyltransferase (SAT, K27791)

History:
EC 2.3.1.323 created 2024

References:
Qu Y et al. Solution of the multistep pathway for assembly of corynanthean, strychnos, iboga, and aspidosperma monoterpenoid indole alkaloids from 19E-geissoschizine. Proc Natl Acad Sci U S A 115:3180-3185 (2018) PMID:29511102
